KM_9223284_PAB1
Organism: Saccharomyces cerevisiae S288C
Type: Gene Ontology causal activity model
Gene products: PAB1

Activities:
1. activity of PAB1 [mutant phenotype: PMID 9223284]
   is causally upstream of or within mRNA 3'-end processing [mutant phenotype: PMID 9223284]